glycidyl methacrylate
Cricetulus griseus, Comparative Toxicogenomics Database, MeSH C007870

Glycidyl methacrylate results in increased mutagenesis of gene:
- HPRT1 (PMID 9711268)
